Reaction: 2 H(+) + (2Z,4E)-4-chloro-2-methylmuconate = O2 + 5-chloro-3-methylcatechol
Mass and charge balanced.
Compounds:
- H(+) (MNXM1; mnx:PROTON), H, charge 1, SMILES [H+]
- (2Z,4E)-4-chloro-2-methylmuconate (MNXM6871; chebi:231610), C7H5ClO4, charge -2, SMILES C/C(=C/C(Cl)=C\C(=O)[O-])C(=O)[O-]
- O2 (MNXM735438; chebi:15379), O2, charge 0, SMILES O=O
- 5-chloro-3-methylcatechol (MNXM8164; chebi:28288), C7H7ClO2, charge 0, SMILES CC1=CC(Cl)=CC(O)=C1O

The same reaction in each source database:
- MetaCyc: 5-chloro-3-methylcatechol + dioxygen => 2 H+ + 4-chloro-2-methyl-cis,cis-muconate
- ModelSEED: O2 + 5-Chloro-3-methylcatechol = 2 H+ + 4-chloro-2-methyl-cis,cis-muconate

Names: RXN-9902.c
EC numbers: 1.13.11.M6
Source identifiers: MetaCyc RXN-9902, ModelSEED rxn25921
MetaNetX MNXR123065
